11-ketotestosterone
Gobiocypris rarus, Comparative Toxicogenomics Database, MeSH C003600

Effects on cell and tissue processes:
- [bisphenol A affects androgen metabolic process] which results in increased abundance of 11-ketotestosterone, in Tissues (PMID 27183338)
- [bisphenol A affects testosterone biosynthetic process] which affects the abundance of 11-ketotestosterone, in Plasma (PMID 34678657)
